ribose-phosphate diphosphokinase
EC 2.7.6.1
Class: Transferases > Transferring phosphorus-containing groups > Diphosphotransferases
Systematic name: ATP:D-ribose-5-phosphate diphosphotransferase
Also called: ribose-phosphate pyrophosphokinase; PRPP synthetase; phosphoribosylpyrophosphate synthetase; PPRibP synthetase; PP-ribose P synthetase; 5-phosphoribosyl-1-pyrophosphate synthetase; 5-phosphoribose pyrophosphorylase; 5-phosphoribosyl-alpha-1-pyrophosphate synthetase; phosphoribosyl-diphosphate synthetase; phosphoribosylpyrophosphate synthase; pyrophosphoribosylphosphate synthetase; ribophosphate pyrophosphokinase; ribose-5-phosphate pyrophosphokinase

Reaction:
- ATP + D-ribose 5-phosphate = AMP + 5-phospho-alpha-D-ribose 1-diphosphate

Reactions in KEGG:
- ATP + D-Ribose 5-phosphate <=> AMP + 5-Phospho-alpha-D-ribose 1-diphosphate (R01049)

Substrates:
- ATP; D-ribose 5-phosphate

Products:
- AMP; 5-phospho-alpha-D-ribose 1-diphosphate

Pathways:
- Pentose phosphate pathway (map00030)
- Purine metabolism (map00230)
- Metabolic pathways (map01100)
- Biosynthesis of secondary metabolites (map01110)
- Microbial metabolism in diverse environments (map01120)

Comment:
- dATP can also act as donor.

Orthologs:
- ribose-phosphate pyrophosphokinase (PRPS, prsA, K00948): human PRPS1L1, PRPS1, PRPS2; budding yeast PRS4, PRS2, PRS3, PRS1, PRS5; Arabidopsis PRS2, AT2G35390, AT2G44530; E. coli prs

History:
- EC 2.7.6.1 created 1961

References:
- HUGHES DE and WILLIAMSON DH. Some properties of the glutaminase of Clostridium welchii. Biochem J 51:45-55 (1952) PMID:14944530
- Hurlbert RB and Reichard P. The conversion of orotic acid to uridine nucleotides in vitro. Acta Chem Scand 9:251-262 (1955)
- REMY CN et al. Biosynthesis of the purines.  VIII.  Enzymatic synthesis and utilization of alpha-5-phosphoribosylpyrophosphate. J Biol Chem 217:885-95 (1955) PMID:13271449
- Switzer RL. Regulation and mechanism of phosphoribosylpyrophosphate synthetase. I. Purification and properties of the enzyme from Salmonella typhimurium. J Biol Chem 244:2854-63 (1969) PMID:4306285
